yqhC
Escherichia coli K-12 MG1655, RegulonDB 14.5

Location: 3154262-3155218, reverse strand
Promoter sequences: the transcription start is the capital letter

Genes in order:
1. yqhC (b3010): DNA-binding transcriptional activator YqhC

Transcription units:
- yqhC; repressed by GlaR. Weak evidence.
